# Tributyltin oxide
KEGG compound C18149
Also called: TBTO

Properties
  Formula: C24H54OSn2
  Exact mass: 598.2219
  Mol weight: 596.10

Classification
  Pesticides > Obsolete pesticides > Fungicides > Others

Cross-references
  CAS: 56-35-9
  PubChem: 96024366
  NIKKAJI: J4.568C
